# hsa-miR-3156-3p

Organism: Homo sapiens
Source: miRTarBase
Content: experimentally tested microRNA to target interactions; genes are those of the organism named

Weak evidence from HITS-CLIP, PMID 19536157 (26):
LRSAM1, NEBL, SREBF1, TEAD1, CAMK4, RNF150, SVOP, ANKRD18A, SRCIN1, KLF2, FCMR, CAMK2G, GPAT4, STK4, GARIN1A, CLIC5, NUP98, RPTN, MN1, RBM41, POLL, DPYSL5, QSOX1, STUM, TFDP2,
PRKRIP1

Weak evidence from HITS-CLIP, PMID 23313552 (10):
AIFM2, MRPL37, TXK, NSUN4, STK38, PTPN12, BACH1, THOC2, SELENOI, TSC22D2

Weak evidence from HITS-CLIP, PMID 23824327 (44):
- ALDH1A2 (aldehyde dehydrogenase 1 family member A2)
- POLR3D (RNA polymerase III subunit D)
- DNPEP (aspartyl aminopeptidase)
- CMKLR1 (chemerin chemokine-like receptor 1)
- FPR1 (formyl peptide receptor 1)
- NNT (nicotinamide nucleotide transhydrogenase)
- CISD1 (CDGSH iron sulfur domain 1)
- METTL16 (methyltransferase 16, RNA N6-adenosine)
- CAPN13 (calpain 13)
- IKZF2 (IKAROS family zinc finger 2)
- SPIN3 (spindlin family member 3)
- ZCCHC24 (zinc finger CCHC-type containing 24)
- PURA (purine rich element binding protein A)
- GAN (gigaxonin)
- MTA3 (metastasis associated 1 family member 3)
- FGFR1OP2 (FGFR1 oncogene partner 2)
- KANSL3 (KAT8 regulatory NSL complex subunit 3)
- ORMDL2 (ORMDL sphingolipid biosynthesis regulator 2)
- SMOC1 (SPARC related modular calcium binding 1)
- POP4 (POP4 ribonuclease P/MRP subunit)
- TIMM8A (translocase of inner mitochondrial membrane 8A)
- ETV3 (ETS variant transcription factor 3)
- PPP1R3D (protein phosphatase 1 regulatory subunit 3D)
- TRAPPC3L (trafficking protein particle complex subunit 3L)
- IP6K1 (inositol hexakisphosphate kinase 1)
- ENPP5 (ectonucleotide pyrophosphatase/phosphodiesterase family member 5)
- CYLD (CYLD lysine 63 deubiquitinase)
- PHETA2 (PH domain containing endocytic trafficking adaptor 2)
- CALHM5 (calcium homeostasis modulator family member 5)
- SLC2A9 (solute carrier family 2 member 9)
- ZC2HC1C (zinc finger C2HC-type containing 1C)
- SH3TC2 (SH3 domain and tetratricopeptide repeats 2)
- ZNF207 (zinc finger protein 207)
- CNNM2 (cyclin and CBS domain divalent metal cation transport mediator 2)
- KLF7 (KLF transcription factor 7)
- PAFAH1B1 (platelet activating factor acetylhydrolase 1b regulatory subunit 1)
- ERGIC1 (endoplasmic reticulum-golgi intermediate compartment 1)
- CELSR3 (cadherin EGF LAG seven-pass G-type receptor 3)
- LMX1B (LIM homeobox transcription factor 1 beta)
- PTAFR (platelet activating factor receptor)
- AMER3 (APC membrane recruitment protein 3)
- LMAN1 (lectin, mannose binding 1)
- MCU (mitochondrial calcium uniporter)
- ANGPTL7 (angiopoietin like 7)

Weak evidence from PAR-CLIP, PMID 20371350 (12):
CPSF6 KIF3A KLHL15 KIF21A E2F3 SIX1 ZNF367 YRDC WBP11 SLC31A1 GCC1 PRNP

Weak evidence from PAR-CLIP, PMID 21572407 (6):
PPIC ARHGEF26 LCLAT1 PRDM4 OSBPL1A KRABD4

Weak evidence from PAR-CLIP, PMID 22012620 (13):
- BRD7 (bromodomain containing 7)
- HLA-DOB (major histocompatibility complex, class II, DO beta)
- HTR7 (5-hydroxytryptamine receptor 7)
- MCFD2 (multiple coagulation factor deficiency 2, ER cargo receptor complex subunit)
- MECP2 (methyl-CpG binding protein 2)
- MRTFB (myocardin related transcription factor B)
- PHF12 (PHD finger protein 12)
- RPS27 (ribosomal protein S27)
- TMED3 (transmembrane p24 trafficking protein 3)
- TMEM119 (transmembrane protein 119)
- TNFSF14 (TNF superfamily member 14)
- UNC119B (unc-119 lipid binding chaperone B)
- WT1 (WT1 transcription factor)

Weak evidence from PAR-CLIP, PMID 22100165 (1):
- PEX3 (peroxisomal biogenesis factor 3)

Weak evidence from PAR-CLIP, PMID 22291592 (3):
ARL6IP6, GABRB1, SLC1A5

Weak evidence from PAR-CLIP, PMID 23446348 (1):
MFN2

Weak evidence from PAR-CLIP, PMID 23592263 (3):
AUTS8, BTG2, NUFIP2

Weak evidence from PAR-CLIP, PMID 24398324 (1):
- C3orf38 (chromosome 3 open reading frame 38)

Weak evidence from PAR-CLIP, PMID 26701625 (2):
- LMNB2 (lamin B2)
- LIF (LIF interleukin 6 family cytokine)
